MNXR194345: reaction in the MetaNetX namespace

Reaction: H(+) (MNXM1) + dehydrocholate (MNXM27639) + NADPH (MNXM738702) = 7alpha-hydroxy-3,12-dioxo-5beta-cholanate (MNXM27262) + NADP(+) (MNXM5)
Mass and charge balanced.
Compounds:
- H(+) (MNXM1; mnx:PROTON), H, charge 1, SMILES [H+]
- dehydrocholate (MNXM27639; chebi:137881), C24H33O5, charge -1, SMILES C[C@H](CCC(=O)[O-])[C@H]1CC[C@H]2[C@@H]3C(=O)C[C@@H]4CC(=O)CC[C@]4(C)[C@H]3CC(=O)[C@]12C
- NADPH (MNXM738702; chebi:57783), C21H26N7O17P3, charge -4, SMILES NC(=O)C1=CN([C@@H]2O[C@H](COP(=O)([O-])OP(=O)([O-])OC[C@H]3O[C@@H](N4C=NC5=C4N=CN=C5N)[C@H](OP(=O)([O-])[O-])[C@@H]3O)[C@@H](O)[C@H]2O)C=CC1
- 7alpha-hydroxy-3,12-dioxo-5beta-cholanate (MNXM27262; chebi:156270), C24H35O5, charge -1, SMILES C[C@H](CCC(=O)[O-])[C@H]1CC[C@H]2[C@@H]3[C@H](O)C[C@@H]4CC(=O)CC[C@]4(C)[C@H]3CC(=O)[C@]12C
- NADP(+) (MNXM5; chebi:58349), C21H25N7O17P3, charge -3, SMILES NC(=O)C1=CC=C[N+]([C@@H]2O[C@H](COP(=O)([O-])OP(=O)([O-])OC[C@H]3O[C@@H](N4C=NC5=C4N=CN=C5N)[C@H](OP(=O)([O-])[O-])[C@@H]3O)[C@@H](O)[C@H]2O)=C1

The same reaction in each source database:
- Rhea 65024: 7alpha-hydroxy-3,12-dioxo-5beta-cholanate + NADP(+) = dehydrocholate + NADPH + H(+)
